erbb2-interacting protein
KEGG ortholog K12796
Symbol: ERBIN, ERBB2IP

Pathways:
  Cadherin signaling (map04519)
  NOD-like receptor signaling pathway (map04621)

Genes in model organisms:
  Homo sapiens (human): ERBIN
  Mus musculus (house mouse): Erbin
  Rattus norvegicus (rat): Erbin
  Danio rerio (zebrafish): erbin

References:
  Borg JP et al. ERBIN: a basolateral PDZ protein that interacts with the mammalian ERBB2/HER2 receptor. Nat Cell Biol 2:407-14 (2000) doi:10.1038/35017038
